MNXR177354: RXN-8924.c

Reaction: Alkannin (MNXM491187) = Deoxyshikonin (MNXM7276) + H2O (WATER)
Not balanced or not checked.
Compounds:
- Alkannin (MNXM491187; chebi:2578), C16H16O5, charge 0, SMILES CC(C)=CC[C@H](O)C1=CC(=O)C2=C(C1=O)C(O)=CC=C2O
- Deoxyshikonin (MNXM7276; chebi:81530), C16H16O4, charge 0, SMILES CC(C)=CCCC1=CC(=O)C2=C(O)C=CC(O)=C2C1=O
- H2O (WATER; mnx:WATER), H2O, charge 0, SMILES [H]O[H]

The same reaction in each source database:
- ModelSEED rxn25236 (RXN-8924.c): H2O + Deoxyshikonin = 2 H+ + Alkannin
